Dapoxetine hydrochloride (USAN)
KEGG drug D03649

Properties:
Formula: C21H23NO. HCl
Exact mass: 341.1546
Mol weight: 341.87

Efficacy:
Antidepressant, Selective serotonin reuptake inhibitor (SSRI)

Targets:
SLC6A4 (HTT)

Pathways of the targets:
Serotonergic synapse (hsa04726)

Class:
Neuropsychiatric agent
DG01659  Selective serotonin reuptake inhibitor (SSRI)

Classification:
Anatomical Therapeutic Chemical (ATC) classification > G GENITO URINARY SYSTEM AND SEX HORMONES > G04 UROLOGICALS > G04B UROLOGICALS > G04BX Other urologicals > G04BX14 Dapoxetine
Drug groups > Neuropsychiatric agent > DG01659  Selective serotonin reuptake inhibitor (SSRI)
Target-based classification of drugs > Transporters > Solute carrier family > SLC6 > SLC6A4 (HTT)

Comment:
ATC code: G04BX14

Cross-references:
CAS: 129938-20-1
PubChem: 47205880
LigandBox: D03649
